# PLXNC1
Organism: Homo sapiens
Identifier: O60486
Protein name: Plexin-C1

Regulation collected from pathway and interaction resources:
SEMA7A (Semaphorin-7A) activates PLXNC1 [CellChatDB, CellPhoneDB, CellTalkDB, EMBRACE, Fantom5, HINT, HPMR, HPRD, ICELLNET, InnateDB, IntAct, KEGG, Lit-BM-17, Ramilowski2015, SIGNOR, STRING, Wang, connectomeDB2020, iTALK; PMID 1052099510520990, 27533782, 10520995, 26633812, 20727575, 17671519]
MARCHF9 (E3 ubiquitin-protein ligase MARCHF9) inhibits PLXNC1 [SIGNOR; PMID 19457934]
SEMA6D (Semaphorin-6D) acts on PLXNC1 [Cellinker; PMID 26633812]
FOXP3 (Forkhead box protein P3) regulates transcription of PLXNC1 [HTRIdb; PMID 20554955]
STAT6 (Signal transducer and activator of transcription 6) regulates transcription of PLXNC1 [PAZAR; PMID 21828071]

Intercellular roles and location: adhesion, cell adhesion, cell surface, cell surface ligand, extracellular, intracellular, plasma membrane, plasma membrane transmembrane, receptor, transmembrane, transmembrane predicted